MNXR172555: reaction in the MetaNetX namespace

Reaction: Maclurin 3-C-beta-D-glucoside + UDP = UDP-alpha-D-glucose + Maclurin
Not balanced or not checked.
Compounds:
- Maclurin 3-C-beta-D-glucoside (MNXM1100002; sabiorkM:30589)
- UDP (MNXM1102128; chebi:58223), C9H11N2O12P2, charge -3, SMILES O=C1C=CN([C@@H]2O[C@H](COP(=O)([O-])OP(=O)([O-])[O-])[C@@H](O)[C@H]2O)C(=O)N1
- UDP-alpha-D-glucose (MNXM1364019; chebi:58885), C15H22N2O17P2, charge -2, SMILES O=C1C=CN([C@@H]2O[C@H](COP(=O)([O-])OP(=O)([O-])O[C@H]3O[C@H](CO)[C@@H](O)[C@H](O)[C@H]3O)[C@@H](O)[C@H]2O)C(=O)N1
- Maclurin (MNXM60884; chebi:6624), C13H10O6, charge 0, SMILES O=C(C1=CC(O)=C(O)C=C1)C1=C(O)C=C(O)C=C1O
EC numbers: 2.4.1

The same reaction in each source database:
- SABIO-RK 14723: UDPglucose + Maclurin = UDP + Maclurin 3-C-beta-D-glucoside
